Diuron (cpd19692) in ModelSEED biochemistry

formula C9H10Cl2N2O, charge 0, mass 232.0; SMILES CN(C)C(=O)Nc1ccc(Cl)c(Cl)c1; InChIKey XMTQQYYKAHVGBJ-UHFFFAOYSA-N

Synonyms: 1,1-dimethyl-3-(3,4-dichlorophenyl)urea; 1-(3,4-dichlorophenyl)-3,3-dimethylurea; 1-(3,4-dichlorophenyl)-3,3-dimethyluree; 3-(3,4-Dichlor-phenyl)-1,1-dimethyl-harnstoff; 3-(3,4-Dichloro-phenyl)-1,1-dimethyl-urea; 3-(3,4-Dichlorophenyl)-1,1-dimethylurea; 3-(3,4-dichlorophenyl)-1,1-dimethylurea; N'-(3,4-dichlorophenyl)-N,N-dimethylurea

KEGG C18428; MetaCyc CPD-16775; ChEBI 116509

Consumed in:
- O2 + 2 H+ + Diuron + 2 reduced [2Fe-2S]-[ferredoxin] <=> H2O + Formaldehyde + 3-(3,4-dichlorophenyl)-1-methylurea + 2 oxidized [2Fe-2S]-[ferredoxin] (rxn55947)
- O2 + 2 H+ + Diuron + 2 Reduced-ferredoxins <=> H2O + Formaldehyde + 2 Oxidized-ferredoxins + 3-(3,4-dichlorophenyl)-1-methylurea (rxn59425)
- H2O + H+ + Diuron => CO2 + (CH3)2NH + 3,4-Dichloroaniline (rxn60061)